SH3RF2 (Homo sapiens): relations recorded in Comparative Toxicogenomics Database
This database curates links between chemicals and genes. Its gene-to-gene pairs are inferred by rule, often only because both genes are linked to the same chemical, so the cited papers may not show a direct effect.

SH3RF2 has its expression controlled by PPARA [PMID 19710929]; TP53 [PMID 19363521].
SH3RF2 is affected by 17beta-estradiol [PMID 31614463]; 5-aza-2'-deoxycytidine [PMID 19363521]; N(alpha)-methyl-L-tryptophan [PMID 31054353]; S-(1,2-dichlorovinyl)-L-cysteine [PMID 35811015]; aflatoxin B1 [PMID 27153756]; aristolochic acid A [PMID 33212167]; benzo[a]pyrene [PMID 21839799, 22316170, 32234424]; cisplatin [PMID 19561079]; copper(II) sulfate [PMID 19549813]; cyclosporin A [PMID 25562108]; cytarabine [PMID 21198554]; doxorubicin [PMID 29803840]; hydroquinone [PMID 31256213]; lipopolysaccharide [PMID 35811015]; paracetamol [PMID 26690555, 29067470, 33387578]; perfluorononanoic acid [PMID 32588087]; pirinixic acid [PMID 19710929]; progesterone [PMID 21540246]; sunitinib [PMID 31533062]; temozolomide [PMID 31758290].